A compound

Properties:
- Formula: C7H5ClO
- Exact mass: 140.0029
- Mol weight: 140.57

Reactions:
- 4-Chlorobenzoate <=> this compound + H2O (R05252, EC 1.2.-.-)
- 4-Chloroacetophenone <=> this compound + CO2 (R05344)

Name of this compound: 4-Chlorobenzaldehyde
KEGG compound C06648

Cross-references:
- CAS: 104-88-1
- PubChem: 8874
- NIKKAJI: J96.206F
